Organism: Rattus norvegicus

Ligands in cell-cell communication lists:
1. Lrig2: listed by ConnectomeDB2025; inferred from the human pair; PMID 30015847
2. Pdgfb (Platelet-derived growth factor subunit B (Fragment)): listed by ConnectomeDB2025; PMID 11903042
3. Pdgfc (Platelet-derived growth factor C): listed by ConnectomeDB2025; inferred from the human pair; PMID 19795151
4. Pdgfd (Platelet-derived growth factor D): listed by ConnectomeDB2025; inferred from the human pair; PMID 14514732
5. Vegfa (Vascular endothelial growth factor A): listed by ConnectomeDB2025; inferred from the human pair; PMID 29180757

Receptor: Pdgfrb
Protein name: Platelet-derived growth factor receptor beta